MNXR96462: Transport of N-carbamoyl-L-aspartate

Reaction: N-carbamoyl-L-aspartate [side 1] = N-carbamoyl-L-aspartate [side 2]
Mass and charge balanced. Transport between compartments.
Compounds:
- N-carbamoyl-L-aspartate (MNXM465; chebi:32814), C5H6N2O5, charge -2, SMILES NC(=O)N[C@@H](CC(=O)[O-])C(=O)[O-]

The same reaction in each source database:
- BiGG CBASPte (Transport of N-carbamoyl-L-aspartate): N-Carbamoyl-L-aspartate [cytosol] = N-Carbamoyl-L-aspartate [extracellular]
- BiGG CBASPtn (N carbomoyl L aspartate transport diffusion): N-Carbamoyl-L-aspartate [cytosol] = N-Carbamoyl-L-aspartate [nucleus]
- BiGG EX_cbasp_e (Exchange of N-carbamoyl-L-aspartate): N-Carbamoyl-L-aspartate [model boundary] = N-Carbamoyl-L-aspartate [extracellular]
- ModelSEED rxn09824 (N-carbomoyl-L-aspartate transport, diffusion; CBASPtn): N-Carbamoyl-L-aspartate [outside] = N-Carbamoyl-L-aspartate [inside]
- VMH CBASPte: N-Carbamoyl-L-aspartate [extracellular] => N-Carbamoyl-L-aspartate [cytosol]
